Characterised fungal biosynthetic genes: orsellinaldehyde (FunBGCs)

Organism: Hericium erinaceus CBS 302.89

Genes, in cluster order
- g074890: UbiA-like prenyltransferase g074890